N-(9Z-octadecenoyl)glycine (cpd37477) in ModelSEED biochemistry

formula C20H36NO3, charge -1; SMILES CCCCCCCC/C=C\CCCCCCCC(=O)NCC(=O)[O-]; InChIKey HPFXACZRFJDURI-KTKRTIGZSA-M

Synonyms: N-oleoylglycinate; N-oleoylglycine; N-[(9Z)-octadec-9-enoyl]glycinate; [(9Z)-octadec-9-enoylamino]acetate

MetaCyc CPD-22243; ChEBI 133992

Formed in:
- Glycine + Oleoyl-CoA <=> CoA + H+ + N-(9Z-octadecenoyl)glycine (rxn53112)
- Glycine + Oleate <=> H2O + N-(9Z-octadecenoyl)glycine (rxn53123)
Consumed in:
- O2 + 2 L-Ascorbate + N-(9Z-octadecenoyl)glycine => H2O + 2 H+ + 2 Ascorbate radical + N-(9Z-octadecenoyl)-(2S)-hydroxyglycine (rxn54505)